Lead (part 2 of 6)
Mus musculus, Comparative Toxicogenomics Database, MeSH D007854

- [lead acetate results in increased abundance of Lead] which results in increased expression of GPT protein (PMID 38180308)
- [[Microplastics results in increased abundance of [Polyvinyl Chloride co-treated with Polyethylene]] co-treated with [lead acetate results in increased abundance of Lead]] results in increased expression of GPT protein (PMID 38180308)
- Lead results in decreased expression of and results in decreased activity of GPX3 protein (PMID 32678766)
- [lead acetate results in increased abundance of Lead] which results in increased methylation of GRIK2 intron (PMID 33445541)
- [lead acetate results in increased abundance of Lead] which results in decreased expression of GRK5 mRNA (PMID 33445541)
- icaritin inhibits the reaction [[lead nitrate results in increased abundance of Lead] which results in decreased phosphorylation of GSK3B protein] (PMID 30731080)
- [lead acetate results in increased abundance of Lead] which results in decreased phosphorylation of GSK3B protein (PMID 37436718)
- [lead nitrate results in increased abundance of Lead] which results in decreased phosphorylation of GSK3B protein (PMID 30731080)
- benzyloxycarbonylleucyl-leucyl-leucine aldehyde inhibits the reaction [Cycloheximide inhibits the reaction [Lead results in increased expression of GSTA1 mRNA]] (PMID 16243960)
- Cycloheximide inhibits the reaction [Lead results in increased expression of GSTA1 mRNA] (PMID 16243960)
- Dactinomycin inhibits the reaction [Lead results in increased expression of GSTA1 mRNA] (PMID 16243960)
- Lead inhibits the reaction [Tetrachlorodibenzodioxin results in increased activity of GSTA1 protein] (PMID 16243960)
- Lead promotes the reaction [Tetrachlorodibenzodioxin results in increased expression of GSTA1 mRNA] (PMID 16243960)
- NFE2L2 protein affects the reaction [Lead results in increased expression of GSTA1 mRNA] (PMID 16243960)
- Lead inhibits the reaction [Benzo(a)pyrene results in increased expression of GSTA2 mRNA] (PMID 15297030)
- Lead inhibits the reaction [beta-Naphthoflavone results in increased activity of GSTA2 protein] (PMID 15297030)
- Lead inhibits the reaction [beta-Naphthoflavone results in increased expression of GSTA2 mRNA] (PMID 15297030)
- Lead inhibits the reaction [Methylcholanthrene results in increased expression of GSTA2 mRNA] (PMID 15297030)
- Lead inhibits the reaction [Tetrachlorodibenzodioxin results in increased expression of GSTA2 mRNA] (PMID 15297030)
- [[lead acetate results in increased abundance of Lead] co-treated with [Lipopolysaccharides co-treated with IFNG protein]] results in increased expression of H2 protein (PMID 34352350)
- [lead acetate results in increased abundance of Lead] which results in increased expression of HAPLN2 mRNA (PMID 32458983)
- [lead acetate results in increased abundance of Lead] which results in decreased expression of HBB-BS mRNA (PMID 32458983)
- [lead acetate results in increased abundance of Lead] which results in increased methylation of HDAC7 promoter (PMID 33445541)
- [[lead acetate results in increased abundance of Lead] co-treated with [sodium arsenite results in increased abundance of Arsenic]] results in decreased expression of HMGCS1 mRNA (PMID 38157908)
- [[lead acetate results in increased abundance of Lead] co-treated with [sodium arsenite results in increased abundance of Arsenic]] results in decreased expression of HMGCS1 protein (PMID 38157908)
- [Benzo(a)pyrene co-treated with Lead] results in increased expression of HMOX1 mRNA (PMID 15297030)
- [beta-Naphthoflavone co-treated with Lead] results in increased expression of HMOX1 mRNA (PMID 15297030)
- Buthionine Sulfoximine promotes the reaction [Lead results in increased expression of HMOX1 mRNA] (PMID 18078826)
- [[lead acetate results in increased abundance of Lead] co-treated with [sodium arsenite results in increased abundance of Arsenic]] results in increased expression of HMOX1 mRNA (PMID 38157908)
- [[lead acetate results in increased abundance of Lead] co-treated with [sodium arsenite results in increased abundance of Arsenic]] results in increased expression of HMOX1 protein (PMID 38157908)
- [lead acetate results in increased abundance of Lead] which results in decreased expression of HMOX1 mRNA (PMID 38180308)
- [lead acetate results in increased abundance of Lead] which results in decreased expression of HMOX1 protein (PMID 38180308)
- [Methylcholanthrene co-treated with Lead] results in increased expression of HMOX1 mRNA (PMID 15297030)
- [[Microplastics results in increased abundance of [Polyvinyl Chloride co-treated with Polyethylene]] co-treated with [lead acetate results in increased abundance of Lead]] results in decreased expression of HMOX1 mRNA (PMID 38180308)
- [[Microplastics results in increased abundance of [Polyvinyl Chloride co-treated with Polyethylene]] co-treated with [lead acetate results in increased abundance of Lead]] results in decreased expression of HMOX1 protein (PMID 38180308)
- [Microplastics results in increased abundance of [Polyvinyl Chloride co-treated with Polyethylene]] promotes the reaction [[lead acetate results in increased abundance of Lead] which results in decreased expression of HMOX1 mRNA] (PMID 38180308)
- [Microplastics results in increased abundance of [Polyvinyl Chloride co-treated with Polyethylene]] promotes the reaction [[lead acetate results in increased abundance of Lead] which results in decreased expression of HMOX1 protein] (PMID 38180308)
- pyrazolanthrone inhibits the reaction [Lead results in increased expression of HMOX1 mRNA] (PMID 18078826)
- pyrrolidine dithiocarbamic acid promotes the reaction [Lead results in increased expression of HMOX1 mRNA] (PMID 18078826)
- SB 203580 inhibits the reaction [Lead results in increased expression of HMOX1 mRNA] (PMID 18078826)
- [Tetrachlorodibenzodioxin co-treated with Lead] results in increased expression of HMOX1 mRNA (PMID 15297030)
- Tetradecanoylphorbol Acetate inhibits the reaction [Lead results in increased expression of HMOX1 mRNA] (PMID 18078826)
- U 0126 inhibits the reaction [Lead results in increased expression of HMOX1 mRNA] (PMID 18078826)
- [lead acetate results in increased abundance of Lead] which results in decreased expression of HSD17B10 mRNA (PMID 36484981)
- Taurine inhibits the reaction [[lead acetate results in increased abundance of Lead] which results in decreased expression of HSD17B10 mRNA] (PMID 36484981)
- [lead acetate results in increased abundance of Lead] which results in decreased expression of HSD3B mRNA (PMID 36484981)
- Taurine inhibits the reaction [[lead acetate results in increased abundance of Lead] which results in decreased expression of HSD3B mRNA] (PMID 36484981)
- [[lead acetate results in increased abundance of Lead] co-treated with [sodium arsenite results in increased abundance of Arsenic]] results in increased expression of HSPB1 mRNA (PMID 38157908)
- [[lead acetate results in increased abundance of Lead] co-treated with [sodium arsenite results in increased abundance of Arsenic]] results in increased expression of HSPB1 protein (PMID 38157908)
- [lead acetate results in increased abundance of Lead] which results in decreased methylation of HUWE1 exon (PMID 33445541)
- baricitinib inhibits the reaction [[lead acetate results in increased abundance of Lead] which results in increased expression of ID2 protein] (PMID 32428222)
- [lead acetate results in increased abundance of Lead] which results in increased expression of ID2 protein (PMID 32428222)
- decabromobiphenyl ether promotes the reaction [[lead chloride results in increased abundance of Lead] which results in increased expression of IFNG protein] (PMID 30836164)
- [lead acetate results in increased abundance of Lead] inhibits the reaction [[Lipopolysaccharides co-treated with IFNG protein] results in increased secretion of Nitric Oxide] (PMID 34352350)
- [lead acetate results in increased abundance of Lead] promotes the reaction [[IL4 protein co-treated with IFNG protein] results in increased expression of MRC1 protein] (PMID 34352350)
- [lead chloride results in increased abundance of Lead] which results in increased expression of IFNG protein (PMID 30836164)
- Lead results in decreased expression of and results in decreased secretion of IFNG protein (PMID 28973681)
- decabromobiphenyl ether promotes the reaction [[lead chloride results in increased abundance of Lead] which results in increased expression of IL10 protein] (PMID 30836164)
- Dietary Fats promotes the reaction [Lead results in decreased expression of IL10 protein] (PMID 34742682)
- [lead chloride results in increased abundance of Lead] promotes the reaction [decabromobiphenyl ether results in increased expression of IL10 protein] (PMID 30836164)
- [lead chloride results in increased abundance of Lead] which results in increased expression of IL10 protein (PMID 30836164)
- Lead promotes the reaction [Dietary Fats results in decreased expression of IL10 protein] (PMID 34742682)
- Lead results in increased expression of and results in increased secretion of IL10 protein (PMID 28973681)
- Lead results in increased expression of and results in increased secretion of [IL12A protein binds to IL12B protein] (PMID 28973681)
- [[lead acetate results in increased abundance of Lead] co-treated with [IL4 protein co-treated with IL13 protein]] results in increased expression of TGFB1 protein (PMID 34352350)
- decabromobiphenyl ether promotes the reaction [[lead chloride results in increased abundance of Lead] which results in increased expression of IL17A protein] (PMID 30836164)
- [lead chloride results in increased abundance of Lead] promotes the reaction [decabromobiphenyl ether results in increased expression of IL17A protein] (PMID 30836164)
- [lead chloride results in increased abundance of Lead] which results in increased expression of IL17A protein (PMID 30836164)
- 1,2-bis(2-aminophenoxy)ethane-N,N,N',N'-tetraacetic acid inhibits the reaction [[lead acetate results in increased abundance of Lead] which results in increased expression of and results in increased secretion of IL1B protein] (PMID 36308466)
- [lead acetate results in increased abundance of Lead] which results in increased expression of and results in increased secretion of IL1B protein (PMID 36308466)
- [lead acetate results in increased abundance of Lead] which results in increased expression of IL1B protein (PMID 25028260)
- MitoTEMPO inhibits the reaction [[lead acetate results in increased abundance of Lead] which results in increased expression of and results in increased secretion of IL1B protein] (PMID 36308466)
- N-(1,2,3,5,6,7-hexahydro-S-indacen-4-ylcarbamoyl)-4-(2-hydroxy-2-propanyl)-2-furansulfonamide inhibits the reaction [[lead acetate results in increased abundance of Lead] which results in increased expression of and results in increased secretion of IL1B protein] (PMID 36308466)
- NLRP3 gene mutant form inhibits the reaction [[lead acetate results in increased abundance of Lead] which results in increased expression of and results in increased secretion of IL1B protein] (PMID 36308466)
- decabromobiphenyl ether promotes the reaction [[lead chloride results in increased abundance of Lead] which results in increased expression of IL4 protein] (PMID 30836164)
- [lead chloride results in increased abundance of Lead] which results in increased expression of IL4 protein (PMID 30836164)
- Lead results in increased expression of and results in increased secretion of IL4 protein (PMID 28973681)
- Lead results in increased expression of and results in increased secretion of IL5 protein (PMID 28973681)
- decabromobiphenyl ether promotes the reaction [[lead chloride results in increased abundance of Lead] which results in increased expression of IL6 protein] (PMID 30836164)
- fisetin inhibits the reaction [Lead results in increased expression of IL6 protein] (PMID 31539617)
- [lead acetate results in increased abundance of Lead] which results in increased expression of and results in increased secretion of IL6 protein (PMID 36308466)
- [lead acetate results in increased abundance of Lead] which results in increased expression of IL6 protein (PMID 25028260, 38180308)
- [lead chloride results in increased abundance of Lead] which results in increased expression of IL6 protein (PMID 30836164)
- [[Microplastics results in increased abundance of [Polyvinyl Chloride co-treated with Polyethylene]] co-treated with [lead acetate results in increased abundance of Lead]] results in increased expression of IL6 protein (PMID 38180308)
- MitoTEMPO inhibits the reaction [[lead acetate results in increased abundance of Lead] which results in increased expression of and results in increased secretion of IL6 protein] (PMID 36308466)
- N-(1,2,3,5,6,7-hexahydro-S-indacen-4-ylcarbamoyl)-4-(2-hydroxy-2-propanyl)-2-furansulfonamide inhibits the reaction [[lead acetate results in increased abundance of Lead] which results in increased expression of and results in increased secretion of IL6 protein] (PMID 36308466)
- NLRP3 gene mutant form inhibits the reaction [[lead acetate results in increased abundance of Lead] which results in increased expression of and results in increased secretion of IL6 protein] (PMID 36308466)
- [lead nitrate results in increased abundance of Lead] inhibits the reaction [Glucose results in increased secretion of INS1 protein] (PMID 33038468)
- [lead acetate results in increased abundance of Lead] which results in increased phosphorylation of JAK1 protein (PMID 32428222)
- [Copper co-treated with Lead co-treated with Cadmium co-treated with Zinc co-treated with Mercury co-treated with Chromium co-treated with Manganese co-treated with Nickel] results in increased expression of JUN protein (PMID 28035397)
- [lead acetate results in increased abundance of Lead] which results in increased methylation of KANK1 exon (PMID 33445541)
- [lead acetate results in increased abundance of Lead] which results in increased methylation of KANK1 intron (PMID 33445541)
- [lead acetate results in increased abundance of Lead] which results in increased methylation of KANK1 promoter (PMID 33445541)
- [lead acetate results in increased abundance of Lead] which results in increased expression of KEAP1 mRNA (PMID 38180308)
- [lead acetate results in increased abundance of Lead] which results in increased expression of KEAP1 protein (PMID 38180308)
- [[Microplastics results in increased abundance of [Polyvinyl Chloride co-treated with Polyethylene]] co-treated with [lead acetate results in increased abundance of Lead]] results in increased expression of KEAP1 mRNA (PMID 38180308)
- [[Microplastics results in increased abundance of [Polyvinyl Chloride co-treated with Polyethylene]] co-treated with [lead acetate results in increased abundance of Lead]] results in increased expression of KEAP1 protein (PMID 38180308)
- [Microplastics results in increased abundance of [Polyvinyl Chloride co-treated with Polyethylene]] promotes the reaction [[lead acetate results in increased abundance of Lead] which results in increased expression of KEAP1 mRNA] (PMID 38180308)
- [Microplastics results in increased abundance of [Polyvinyl Chloride co-treated with Polyethylene]] promotes the reaction [[lead acetate results in increased abundance of Lead] which results in increased expression of KEAP1 protein] (PMID 38180308)
- [lead acetate results in increased abundance of Lead] which results in decreased expression of KIF5A mRNA (PMID 32458983)
- [lead acetate results in increased abundance of Lead] which results in increased methylation of KIF5A intron (PMID 33445541)
- [lead acetate results in increased abundance of Lead] which results in decreased expression of KL protein (PMID 39150886)
- [lead acetate results in increased abundance of Lead] which results in increased expression of LAMP2 mRNA (PMID 33445541)
- Dietary Fats promotes the reaction [Lead results in increased expression of LCN2 mRNA] (PMID 34742682)
- Lead promotes the reaction [Dietary Fats results in increased expression of LCN2 mRNA] (PMID 34742682)
- [lead acetate results in increased abundance of Lead] promotes the reaction [[sodium arsenite results in increased abundance of Arsenic] which results in decreased expression of LDHA mRNA] (PMID 38157908)
- [lead acetate results in increased abundance of Lead] promotes the reaction [[sodium arsenite results in increased abundance of Arsenic] which results in decreased expression of LDHA protein] (PMID 38157908)
- [lead acetate results in increased abundance of Lead] which results in increased methylation of LRCH1 intron (PMID 33445541)
- [lead acetate results in increased abundance of Lead] which results in decreased expression of LRP1 mRNA (PMID 31730887)
- [lead acetate results in increased abundance of Lead] which results in decreased expression of LRP1 protein (PMID 31730887)
- [[lead chloride results in increased abundance of Lead] co-treated with [sodium arsenite results in increased abundance of Arsenic]] results in increased expression of MAOA protein (PMID 32179164)
- [Lead co-treated with Lipopolysaccharides] results in increased phosphorylation of MAPK1 protein (PMID 16581537)
- chelerythrine inhibits the reaction [[Lead co-treated with Lipopolysaccharides] results in increased phosphorylation of MAPK3 protein] (PMID 16581537)
- [Lead co-treated with Lipopolysaccharides] results in increased phosphorylation of MAPK3 protein (PMID 16581537)
- U 0126 inhibits the reaction [[Lead co-treated with Lipopolysaccharides] results in increased phosphorylation of MAPK3 protein] (PMID 16581537)
- fisetin inhibits the reaction [Lead results in increased phosphorylation of MAPT protein] (PMID 31539617)
- [lead acetate results in increased abundance of Lead] which results in increased phosphorylation of MAPT protein (PMID 31730887, 32058320)
- [lead acetate results in increased abundance of Lead] which results in decreased methylation of ME2 intron (PMID 33445541)
- [lead acetate results in increased abundance of Lead] which affects the expression of MECP2 protein (PMID 29481626)
- [lead acetate results in increased abundance of Lead] which results in decreased expression of MEIG1 mRNA (PMID 32142724)
- [lead acetate results in increased abundance of Lead] which results in decreased expression of MEIG1 protein (PMID 32142724)
- [lead acetate results in increased abundance of Lead] which results in increased expression of MIR106B mRNA (PMID 32344020)
- MIR106B mRNA affects the reaction [[lead acetate results in increased abundance of Lead] which results in decreased expression of XIAP protein] (PMID 32344020)
- [Arsenic co-treated with Cadmium co-treated with Lead] results in increased expression of MIR222 mRNA (PMID 31769258)
- [lead acetate results in increased abundance of Lead] which results in increased expression of MIR34B mRNA (PMID 35367965)
- [lead acetate results in increased abundance of Lead] which results in increased methylation of MIR7213 promoter (PMID 33445541)
- fisetin inhibits the reaction [Lead results in decreased expression of MME protein] (PMID 31539617)
- [lead acetate results in increased abundance of Lead] which results in decreased methylation of MSI2 intron (PMID 33445541)
- [[lead acetate results in increased abundance of Lead] co-treated with [sodium arsenite results in increased abundance of Arsenic]] results in decreased expression of MSMO1 mRNA (PMID 38157908)
- [[lead acetate results in increased abundance of Lead] co-treated with [sodium arsenite results in increased abundance of Arsenic]] results in decreased expression of MSMO1 protein (PMID 38157908)
- [[lead chloride results in increased abundance of Lead] co-treated with [sodium arsenite results in increased abundance of Arsenic]] results in increased expression of MT1 protein (PMID 32179164)
- [[lead chloride results in increased abundance of Lead] which co-treated with methylmercuric chloride] results in increased expression of MT1 protein (PMID 32179164)
- [[lead acetate results in increased abundance of Lead] co-treated with [sodium arsenite results in increased abundance of Arsenic]] results in increased expression of MT2 mRNA (PMID 38157908)
- [[lead acetate results in increased abundance of Lead] co-treated with [sodium arsenite results in increased abundance of Arsenic]] results in decreased expression of MVK mRNA (PMID 38157908)
- [[lead acetate results in increased abundance of Lead] co-treated with [sodium arsenite results in increased abundance of Arsenic]] results in decreased expression of MVK protein (PMID 38157908)
- fisetin inhibits the reaction [Lead results in increased expression of MYD88 protein] (PMID 31539617)
- [[lead chloride results in increased abundance of Lead] co-treated with [sodium arsenite results in increased abundance of Arsenic]] results in decreased expression of NEDD4 protein (PMID 32179164)
- [[lead chloride results in increased abundance of Lead] which co-treated with methylmercuric chloride] results in decreased expression of NEDD4 protein (PMID 32179164)
- [lead acetate results in increased abundance of Lead] which results in decreased expression of NFE2L2 protein (PMID 38180308)
- [lead acetate results in increased abundance of Lead] which results in increased expression of NFE2L2 mRNA (PMID 38180308)
- [[Microplastics results in increased abundance of [Polyvinyl Chloride co-treated with Polyethylene]] co-treated with [lead acetate results in increased abundance of Lead]] results in decreased expression of NFE2L2 protein (PMID 38180308)
- [[Microplastics results in increased abundance of [Polyvinyl Chloride co-treated with Polyethylene]] co-treated with [lead acetate results in increased abundance of Lead]] results in increased expression of NFE2L2 mRNA (PMID 38180308)
- [Microplastics results in increased abundance of [Polyvinyl Chloride co-treated with Polyethylene]] promotes the reaction [[lead acetate results in increased abundance of Lead] which results in increased expression of NFE2L2 mRNA] (PMID 38180308)
- NFE2L2 protein affects the reaction [Lead results in increased expression of NQO1 mRNA] (PMID 16243960)
- 1,2-bis(2-aminophenoxy)ethane-N,N,N',N'-tetraacetic acid inhibits the reaction [[lead acetate results in increased abundance of Lead] which results in increased expression of NLRP3 protein] (PMID 36308466)
- [lead acetate results in increased abundance of Lead] which results in increased expression of NLRP3 protein (PMID 36308466)
- NLRP3 gene mutant form inhibits the reaction [[lead acetate results in increased abundance of Lead] which results in increased expression of and results in increased secretion of TNF protein] (PMID 36308466)
- NLRP3 gene mutant form results in decreased susceptibility to [lead acetate results in increased abundance of Lead] (PMID 36308466)
- [lead acetate results in increased abundance of Lead] which results in decreased methylation of NOLC1 promoter (PMID 33445541)
- [lead acetate results in increased abundance of Lead] which results in decreased expression of NOS1 protein (PMID 26660114)
- [lead acetate results in increased abundance of Lead] which results in increased expression of NOS2 protein (PMID 36308466)
- MitoTEMPO inhibits the reaction [[lead acetate results in increased abundance of Lead] which results in increased expression of NOS2 protein] (PMID 36308466)
- benzyloxycarbonylleucyl-leucyl-leucine aldehyde inhibits the reaction [Cycloheximide inhibits the reaction [Lead results in increased expression of NQO1 mRNA]] (PMID 16243960)
- Buthionine Sulfoximine promotes the reaction [Lead results in increased expression of NQO1 mRNA] (PMID 18752316)
- Buthionine Sulfoximine promotes the reaction [Lead results in increased expression of NQO1 protein] (PMID 18752316)
- Cycloheximide inhibits the reaction [Lead results in increased expression of NQO1 mRNA] (PMID 16243960)
- Dactinomycin inhibits the reaction [Lead results in increased expression of NQO1 mRNA] (PMID 16243960)
- Lead promotes the reaction [Tetrachlorodibenzodioxin results in increased activity of NQO1 protein] (PMID 16243960)
- Lead promotes the reaction [Tetrachlorodibenzodioxin results in increased expression of NQO1 mRNA] (PMID 16243960)
- prolinedithiocarbamate promotes the reaction [Lead results in increased expression of NQO1 mRNA] (PMID 18752316)
- pyrazolanthrone inhibits the reaction [Lead results in increased expression of NQO1 mRNA] (PMID 18752316)
- pyrazolanthrone inhibits the reaction [Lead results in increased expression of NQO1 protein] (PMID 18752316)
- SB 203580 promotes the reaction [Lead results in increased expression of NQO1 mRNA] (PMID 18752316)
- Tetradecanoylphorbol Acetate inhibits the reaction [Lead results in increased expression of NQO1 mRNA] (PMID 18752316)
- Tetradecanoylphorbol Acetate inhibits the reaction [Lead results in increased expression of NQO1 protein] (PMID 18752316)
- U 0126 promotes the reaction [Lead results in increased expression of NQO1 mRNA] (PMID 18752316)
- [lead acetate results in increased abundance of Lead] which results in decreased expression of NR2E3 mRNA (PMID 28050121)
- [lead acetate results in increased abundance of Lead] which affects the expression of NR3C1 protein (PMID 29481626)
- [lead acetate results in increased abundance of Lead] which results in decreased methylation of NR3C1 exon (PMID 29481626)
- [lead acetate results in increased abundance of Lead] which results in increased methylation of NRK intron (PMID 33445541)
